Caption: The biosynthetic pathway of dTDP-Rha from Glc-1-P in bacteria [,].
Paper: Rhamnose-Containing Compounds: Biosynthesis and Applications. Siqiang Li, et al. Molecules. 2022 Aug;27(16):5315. PMC9415975, F1
Pathway figure: Rhamnose-Containing Compounds: Biosynthesis and Applications
